Up Regulation, CD36 leads to Increase, Fatty acid influx
Key event relationship 66, AOP-Wiki
Upstream event: Up Regulation, CD36
Downstream event: Increase, Fatty acid influx

Taxa (evidence): human (moderate), Mus musculus (moderate)
Life stages: Adult (high), Juvenile (moderate)
Sex: Unspecific (moderate)

Part of:
- LXR activation leading to hepatic steatosis (AOP 34)
- Pregnane X Receptor (PXR) activation leads to liver steatosis (AOP 517)

Description:
CD36 gene expression has been shown to be a key regulator of fatty acid influx, primarily in mammal studies. CD36 is a transmembrane protein, and increased CD36 gene expression can result in increased fatty acid influx. Chemical stressors or high fat diets can help trigger fatty acid influx.

Evidence collection:
This KER was identified as part of an Environmental Protection Agency effort to represent putative AOPs from peer-reviewed literature which were heretofore unrepresented in the AOP-Wiki. Support for this KER is referenced in publications cited in the originating work of Landesmann et al. (2012) and Negi et al. (2021).

Biological plausibility:
The biological plausibility linking increased CD36 expression to increased fatty acid uptake is moderate. CD36 is a transmembrane protein, and upregulation of CD36 has been linked to increased fatty acid uptake, primarily in mammalian systems.

Empirical evidence:
Since the link between upregulation of CD36 and increased fatty acid influx has been established, empirical studies often measure increased CD36 gene expression and increased lipid content in cells and infer that the mechanism was increased fatty acid influx (Moya et al. 2010).
Species | Duration | Dose | Upregulated CD36? | Increase FA influx? | Summary | Citation
Lab mice (Mus musculus) | 5 weeks | Wild-type versus transgenic-human PXR mice. | yes | yes | Transgenic-human PXR mice showed increased expression of CD36 genes in livers and increased lipid accumulation versus wild-type mice. FA influx was inferred as there was no increase in gene expression of SREBP, which would be expected to be upregulated if de novo fatty acid synthesis was the mechanism for increased triglycerides. | Zhou et al. (2006)
Human (Homo sapiens) | | Children and adolescents exhibiting steatosis versus children and adolescents without steatosis | Yes | Yes | CD36, FABPpm, SLC27A2, SLC27A5 gene expression were upregulated and CD36 and CPT-1 protein expression was upregulated in subjects exhibiting steatosis linking increased triglyceride levels to fatty acid influx; FASN, SCD1, and acyl-COA gene expression were also upregulated in subjects exhibiting steatosis linking increased triglyceride levels to de novo fatty acid synthesis; both pathways appear to be responsible for increased triglycerides. | Zhu et al. (2011)
Mouse (Mus musculus) | 5 weeks | High fat versus low fat diet, transgenic mice | Yes | Yes | Mouse fed high fat diet had higher CD36 expression and triglyceride accumulation than mice fed low fat diet; transgenic mice and hepatocytes with CD36 gene had higher fatty acid influx than null mice and hepatocytes measured by the fluorescent fatty acid analog BODIPY. | Koonen et al. (2007)
Lab mice (Mus musculus) | 24 hours | 20 um efavirenz in vitro | Yes | Yes | Increased CD36 gene expression vs control in hepatocytes exposed to 20 um efavirenz and correlated higher fatty acid transport as measured by palmitic acid uptake. | Gwag et al. (2009)

Taxonomic applicability:
Life Stage: Older individuals are more likely to manifest this adverse outcome pathway (adults > juveniles) due to accumulation of triglycerides.
Sex: Applies to both males and females.
Taxonomic: Appears to be present broadly in vertebrates, with most representative studies in mammals (humans, lab mice, lab rats).

References:
Gwag, T., Meng, Z., Sui, Y., Helsley, R.N., Park, S.-H., Wang, S., Greenberg, R.N., and Zhou, C. 2019. Non-nucleoside reverse transcriptase inhibitor efavirenz activates PXR to induce hypercholesterolemia and hepatic steatosis Journal of Hepatology 70: 930–940.
Koonen, D.P.Y., Jacobs, R.L., Febbraio, M. Young, M.E., Soltys, C.-L.M., Ong, H., Vance, D.E., and Dyck, J.R.B. 2007. Increased hepatic CD36 expression contributes to dyslipidemia associated with diet-induced obesity. Diabetes 56: 2863-2871.
Landesmann, B., Goumenou, M., Munn, S., and Whelan, M. 2012. Description of Prototype Modes-of-Action Related to Repeated Dose Toxicity. European Commission Report EUR 25631, 49 pages. https://op.europa.eu/en/publication-detail/-/publication/d2b09726-8267-42de-8093-8c8981201d65/language-en
Moya, M., Gomez-Lechon, M.J., Castell, J.V., and Jover, R. 2010. Enhanced steatosis by nuclear receptor ligands: A study in cultured human hepatocytes and hepatoma cells with a characterized nuclear receptor expression profile. 184: 376–387.
Negi, C.K., Bajard, L., Kohoutek, J., and Blaha, L. 2021. An adverse outcome pathway based in vitro characterization of novel flame retardants-induced hepatic steatosis. Environmental Pollution 289: 117855.
Zhu, L., Baker, S.S., Liu, W., Tao, M.-H., Patel, R., Nowak, N.J., and Baker, R.D. 2011. Lipid in the livers of adolescents with nonalcoholic steatohepatitis: combined effects of pathways on steatosis. Metabolism Clinical and Experimental 60: 1001-1011.
Zhou, J., Zhai, Y., Mu, Y., Gong, H., Uppal, H., Toma, D., Ren, S., Evans, R.M., and Xie, W. 2006. A Novel Pregnane X Receptor-mediated and Sterol Regulatory Element-binding Protein-independent lipogenic pathway. The Journal of Biological Chemistry 281(21): 15013–15020.